# HOXC10
Organism: Homo sapiens
Identifier: Q9NYD6
Protein name: Homeobox protein Hox-C10

Regulation collected from pathway and interaction resources:
- AR (Androgen receptor) regulates transcription of HOXC10 [HTRIdb; PMID 20610535]
- Binding partners, no direction known: CDC27 [HPRD, SPIKE; PMID 12853486, 16189514]; EGFR [HPRD, InnateDB, SPIKE; PMID 16799092, 17145710]

Intercellular roles and location: intracellular